valproyl-CoA (cpd39107) in ModelSEED biochemistry

formula C29H46N7O17P3S, charge -4; SMILES CCCC(CCC)C(=O)SCCNC(=O)CCNC(=O)[C@H](O)C(C)(C)COP(=O)([O-])OP(=O)([O-])OC[C@H]1O[C@@H](n2cnc3c(N)ncnc32)[C@H](O)[C@@H]1OP(=O)([O-])[O-]; InChIKey UCIOSJWVYJWBEO-SXQYHYLKSA-J

Synonyms: 2-propylpentanoyl-CoA

MetaCyc CPD-23630; ChEBI 156457

Formed in:
- ATP + CoA + Valproic acid <=> PPi + AMP + valproyl-CoA (rxn60458)
Consumed in:
- H+ + valproyl-CoA + oxidized [electron-transfer flavoprotein] <=> Reduced electron-transferring flavoprotein + (2E)-2-propylpent-2-enoyl-CoA (rxn55844)
- ETF-Oxidized + valproyl-CoA <=> ETF-Reduced + (2E)-2-propylpent-2-enoyl-CoA (rxn57896)